Relations of Homo sapiens RPL7AP11 in Comparative Toxicogenomics Database, through Pathway Commons

RPL7AP11 is affected by 4,4'-sulfonyldiphenol [PMID 27685785].